Pathway figure: K-RAS4A: Lead or Supporting Role in Cancer Biology?
Paper: K-RAS4A: Lead or Supporting Role in Cancer Biology?. Veronica Aran. Front Mol Biosci. 2021;8:729830. PMC8479197, F2
Possible Homo sapiens genes, matched automatically to the figure's text: KRAS, ANGPT1, ANGPT2, ANGPT4, AREG, BDNF, CSF1, EFNA1, EFNA2, EFNA3, EFNA4, EFNA5, EGF, EREG, FGF1, FGF10, FGF16, FGF17, FGF18, FGF19, FGF2, FGF20, FGF21, FGF22, FGF23, FGF3, FGF4, FGF5, FGF6, FGF7, FGF8, FGF9, FLT3LG, HGF, IGF1, IGF2, INS, KITLG, NGF, NTF3, NTF4, PDGFA, PDGFB, PDGFC, PDGFD, PGF, TGFA, VEGFA, VEGFB, VEGFC, VEGFD, RAF1, RNASE3, HK1, GCK, HK2, HK3, GRB2, XYLT2, SOS1, SOS2, MTG1

Caption: K-RAS4A versus K-RAS4B protein sequence and signalling. RAS proteins contain a G domain (residues 1–165) responsible for the catalytic and switching portion of the protein that interacts with GDP/GTP, exchange factors, and GTPase-activating proteins (GAPs). The less homologous part corresponds to the hypervariable region (HVR) domains (final 23/24 residues). RAS are farnesylated on their C-terminal cysteine residue (CAAX motif), undergo AAX proteolysis and receive carboxyl methylation at the C-terminal prenylcysteine to allow the first step in membrane binding. A second motif improves this weak binding, which is a hexa-lysine polybasic stretch (residues 175–180) that interacts electrostatically with membranes in the case of K-RAS4B. Whereas, K-RAS4A membrane binding is stabilised by a monopalmitoylation site (residue 180), whereas this site is absent in the isoform K-RAS4B (). The KIKK motif (residues 182–185) was shown to be an additional membrane-targeting motif for K-RAS4A (), in addition to other basic motif corresponding to RLKK (residues 167–170) (). The binding of growth factors to the extracellular regions of receptor tyrosine kinases (RTKs) initiates the signal that will lead to the activation of RAS proteins downstream of the receptor. The isoforms can bind to a variety of effectors with variable affinities where, for example, hexokinase 1 was shown to bind to K-RAS4A with higher affinity than to K-RAS4B; the same was observed for Raf1 (; ). Part of the figure was built and adapted from the “Ras Pathway” template, by BioRender.com.
